Coenzyme A biosynthesis in Halalkalibacterium halodurans (strain ATCC BAA-125 / DSM 18197 / FERM 7344 / JCM 9153 / C-125) (Bacillus halodurans)

Class: Cofactor biosynthesis

Sub-pathway: CoA from (R)-pantothenate
Step 1 of 5: Pantothenate kinase, gene coaA (BH2875), UniProt Q9K8X7, EC 2.7.1.33
  (R)-pantothenate + ATP = (R)-4'-phosphopantothenate + ADP + H(+) [RHEA:16373]
  Location: Cytoplasm
Step 1 of 5: Type III pantothenate kinase, gene coaX (BH0086), UniProt Q9KGH5, EC 2.7.1.33
  (R)-pantothenate + ATP = (R)-4'-phosphopantothenate + ADP + H(+) [RHEA:16373]
  Cofactors: NH4(+), K(+)
  Location: Cytoplasm
  Function: Catalyzes the phosphorylation of pantothenate (Pan), the first step in CoA biosynthesis.
  Evidence for the pathway: by sequence model
Step 4 of 5: Phosphopantetheine adenylyltransferase, gene coaD (BH2589), UniProt Q9K9Q6, EC 2.7.7.3
  (R)-4'-phosphopantetheine + ATP + H(+) = 3'-dephospho-CoA + diphosphate [RHEA:19801]
  Cofactors: Mg(2+)
  Location: Cytoplasm
  Evidence for the pathway: by sequence model
Step 5 of 5: Dephospho-CoA kinase, gene coaE (BH3150), UniProt Q9K857, EC 2.7.1.24
  3'-dephospho-CoA + ATP = ADP + CoA + H(+) [RHEA:18245]
  Location: Cytoplasm
  Function: Catalyzes the phosphorylation of the 3'-hydroxyl group of dephosphocoenzyme A to form coenzyme A.
  Evidence for the pathway: by sequence model
